MNXR203795: reaction in the MetaNetX namespace

Reaction: AH2 (MNXM1105763) + 3,3',5'-triiodo-L-thyronine sulfate (MNXM1129568) = iodide (MNXM1371248) + 3,3'-diiodo-L-thyronine sulfate (MNXM3164) + A (MNXM35)
Not balanced or not checked.
Compounds:
- AH2 (MNXM1105763; chebi:17499), H4*, charge 0, SMILES [H][*]([H])([H])[H]
- 3,3',5'-triiodo-L-thyronine sulfate (MNXM1129568; chebi:176513), C15H11I3NO7S, charge -1, SMILES [NH3+][C@@H](CC1=CC(I)=C(OC2=CC(I)=C(OS(=O)(=O)[O-])C(I)=C2)C=C1)C(=O)[O-]
- iodide (MNXM1371248; chebi:16382), I, charge -1, SMILES [I-]
- 3,3'-diiodo-L-thyronine sulfate (MNXM3164; chebi:176515), C15H12I2NO7S, charge -1, SMILES [NH3+][C@@H](CC1=CC(I)=C(OC2=CC=C(OS(=O)(=O)[O-])C(I)=C2)C=C1)C(=O)[O-]
- A (MNXM35; chebi:13193), H4*, charge 0, SMILES [H][*]([H])([H])[H]

The same reaction in each source database:
- Rhea 83831: 3,3'-diiodo-L-thyronine sulfate + iodide + A + H(+) = 3,3',5'-triiodo-L-thyronine sulfate + AH2
